# mmu-miR-7a-1-3p

Organism: Mus musculus
Source: miRTarBase
Content: experimentally tested microRNA to target interactions; genes are those of the organism named

Repressed targets with strong evidence (7):
- Basp1 (brain abundant, membrane attached signal protein 1): Immunohistochemistry, Luciferase reporter assay, Microarray, qRT-PCR, Western blot, Southern Blotting; PMID 24789908
- Cplx1 (complexin 1): Immunohistochemistry, Luciferase reporter assay, Microarray, qRT-PCR, Western blot, Southern Blotting; PMID 24789908
- Pfn2 (profilin 2): Immunohistochemistry, Luciferase reporter assay, Microarray, qRT-PCR, Western blot, Southern Blotting; PMID 24789908
- Prkcb (protein kinase C, beta): Immunohistochemistry, Luciferase reporter assay, Microarray, qRT-PCR, Western blot, Southern Blotting; PMID 24789908
- Snca (synuclein, alpha): Immunohistochemistry, Luciferase reporter assay, Microarray, qRT-PCR, Western blot, Southern Blotting; PMID 24789908
- Wipf2 (WAS/WASL interacting protein family, member 2): Immunohistochemistry, Luciferase reporter assay, Microarray, qRT-PCR, Western blot, Southern Blotting; PMID 24789908
- Zdhhc9 (zinc finger, DHHC domain containing 9): Immunohistochemistry, Luciferase reporter assay, Microarray, qRT-PCR, Western blot, Southern Blotting; PMID 24789908
